ZMYM3 (Homo sapiens): relations recorded in Comparative Toxicogenomics Database
Pathway Commons computed the links between genes from records about chemicals. Many just mean that two genes share a chemical or a treatment in the cited papers.

ZMYM3 has its expression controlled by INS [PMID 28628672]; NOG [PMID 27188386].
ZMYM3 is affected by (+)-catechin [PMID 24763279]; 1,1,1-Trichloro-2-(o-chlorophenyl)-2-(p-chlorophenyl)ethane [PMID 19371625]; 1-chloro-2,4-dinitrobenzene [PMID 17374397]; 3-isobutyl-1-methyl-7H-xanthine [PMID 28628672]; 4-(ethoxymethylene)-2-phenyloxazol-5-one [PMID 17374397]; Copper [PMID 20971185]; FR900359 [PMID 37730182]; Licochalcone B [PMID 33647349]; N(alpha)-methyl-L-tryptophan [PMID 31054353]; Resveratrol [PMID 19371625]; S-(1,2-dichlorovinyl)-L-cysteine [PMID 35811015]; acrolein [PMID 32699268]; acrylamide [PMID 32763439]; alpha-pinene [PMID 32699268]; benzo[a]pyrene [PMID 27901495]; bis(2-ethylhexyl) phthalate [PMID 31163220]; bisphenol A [PMID 19371625, 30816183, 34947998]; bisphenol F [PMID 28628672]; butanal [PMID 26079696]; caffeine [PMID 35688186]; cisplatin [PMID 27392435]; coumarin [PMID 35688186]; dexamethasone [PMID 28628672]; dicrotophos [PMID 28302478]; dorsomorphin [PMID 27188386].
ZMYM3 is affected by doxorubicin [PMID 29803840]; fonofos [PMID 22847954]; gallic acid [PMID 34408198]; genistein [PMID 19371625]; indometacin [PMID 28628672]; leflunomide [PMID 28988120]; lipopolysaccharide [PMID 35811015]; methyl methanesulfonate [PMID 23649840]; nickel sulfate [PMID 17374397]; ozone [PMID 32699268]; paracetamol [PMID 29067470, 33387578]; parathion [PMID 22847954]; silicon dioxide [PMID 34973136]; sodium arsenite [PMID 17879257]; terbufos [PMID 22847954]; valproic acid [PMID 23179753, 25979313, 26272509, 27188386, 28001369, 29154799]; volatile organic compound [PMID 32699268]; zearalenone [PMID 19371625].